Afimoxifene (USAN/INN)
KEGG drug D06551
Also called: Tamogel (TN)

[Properties]
* Formula: C26H29NO2
* Exact mass: 387.2198
* Mol weight: 387.51

[Efficacy]
* Antineoplastic

[Targets]
* NR3A (ESR)

[Pathways of the targets]
* Estrogen signaling pathway (hsa04915)

[Class]
* Antineoplastic
* DG01585  Estrogen receptor antagonist
* DG01620  Tamoxifene-type antineoplastic
* Hormonal agent
* DG01619  Estrogen receptor antagonist/modulator

[Classification]
* Drug groups > Antineoplastic > DG01585  Estrogen receptor antagonist > DG01620  Tamoxifene-type antineoplastic
* Drug groups > Hormonal agent > DG01619  Estrogen receptor antagonist/modulator
* Target-based classification of drugs > Nuclear receptors > Estrogen like receptors > Estrogen receptor > NR3A (ESR)

[Comment]
* Selective estrogen receptor modulators (SERMs)
* Local treatment of estrogen dependent conditions of the breast

[Cross-references]
* CAS: 68392-35-8
* PubChem: 47208207
* PDB-CCD: OHT[PDBj]
* LigandBox: D06551
